DUSP6
Type: protein
Organism: Homo sapiens
Identifier: Q16828
Protein name: Dual specificity protein phosphatase 6

Curated causal relations that act on it:
- F2RL1 (Proteinase-activated receptor 2) increases the expression of DUSP6 by transcriptional regulation (indirect).
  Evidence (PMID 21072196; Homo sapiens, HEK-293 cell): PAR-2 activation up-regulated four genes more than 5 fold (DUSP6, WWOX, AREG, SERPINB2) and down-regulated another six genes more than 3 fold (TXNIP, RARG, ITGB4, CTSD, MSC and TM4SF15).
- INS (Insulin) down-regulates DUSP6 (indirect).
  Evidence (PMID 22521266; Homo sapiens): In conclusion,insulinlikely promotes mkp-3 protein degradation
- ERK1/2 (protein family: MAPK3, MAPK1) down-regulates DUSP6 by phosphorylation.
  Evidence (PMID 15632084; Homo sapiens; inferred from 70% family members): Phosphorylation of serines 159 and 197 by erk1/2 enhances proteasomal degradation of mkp-3
- Gbeta (protein family: GNB5, GNB3, GNB1, GNB2, GNB4) down-regulates DUSP6 by phosphorylation.
  Evidence (PMID 15632084; Homo sapiens; inferred from 70% family members): Phosphorylation of serines 159 and 197 by erk1/2 enhances proteasomal degradation of mkp-3
- MAPK1 (Mitogen-activated protein kinase 1) destabilizes DUSP6 by phosphorylation at Ser159 (DGSCSSSsPPLPVLG), Ser197 (SATDSDGsPLSNSQP).
  Evidence (PMID 15632084; Homo sapiens): In vitro phosphorylation assays using glutathione S-transferase (GST)-MKP-3 fusion proteins indicated that ERK2 could phosphorylate MKP-3 on serines 159 and 197Double serine mutants of MKP-3 or MKP-3-GFP were more efficiently protected from degradation than single mutants or wild-type MKP-3, indicating that phosphorylation of either serine by ERK1/2 enhances proteasomal degradation of MKP-3.
- MAPK3 (Mitogen-activated protein kinase 3) down-regulates DUSP6 by phosphorylation at Ser159 (DGSCSSSsPPLPVLG), Ser197 (SATDSDGsPLSNSQP).
  Evidence (PMID 15632084; Homo sapiens): Phosphorylation of serines 159 and 197 by erk1/2 enhances proteasomal degradation of mkp-3
- ETV3 (ETS translocation variant 3) represses the expression of DUSP6 by transcriptional regulation.
  Evidence (PMID 22028473; Mus musculus, NIH-3T3 cell): ETV3 target genes including etv3, ddx20, and dusp6 provide negative feedback regulation of ETV3 production and activity. Negative feedback along with constitutive instability may serve to tightly regulate ETV3 abundance. Our date suggest that phosphorylation by ERK2 relieves repression by ETV3, allowing activation of cell cycle control genes including myc, components of the NF-κB pathway, and genes required form RNA processing and translation.